Fatty acid biosynthesis in Mycobacterium bovis (strain ATCC BAA-935 / AF2122/97)

Class: Lipid metabolism

Member: Biotin-dependent acetyl-/propionyl-coenzyme A carboxylase beta6 subunit, gene accD6 (BQ2027_MB2271), UniProt P63408, EC 2.1.3.15, 2.1.3.-
  N(6)-carboxybiotinyl-L-lysyl-[protein] + acetyl-CoA => N(6)-biotinyl-L-lysyl-[protein] + malonyl-CoA [RHEA:54728]
  N(6)-carboxybiotinyl-L-lysyl-[protein] + propanoyl-CoA => methylmalonyl-CoA + N(6)-biotinyl-L-lysyl-[protein] [RHEA:66612]
  Evidence for the pathway: by similarity
Member: Malonyl CoA-acyl carrier protein transacylase, gene fabD (BQ2027_MB2267), UniProt P63459, EC 2.3.1.39
  holo-[ACP] + malonyl-CoA = malonyl-[ACP] + CoA [RHEA:41792]
Member: Mycobacterial beta-ketoacyl-[acyl-carrier-protein] synthase III, gene fabH (BQ2027_MB0547C), UniProt P0A575, EC 2.3.1.301
  dodecanoyl-CoA + malonyl-[ACP] + H(+) => 3-oxotetradecanoyl-[ACP] + CO2 + CoA [RHEA:43640]
  Location: Cytoplasm
  Evidence for the pathway: by sequence model
Member: Long-chain-fatty-acid--CoA ligase FadD15, gene fadD15 (BQ2027_MB2210), UniProt Q7TYX8, EC 6.2.1.3
  a long-chain fatty acid + ATP + CoA => a long-chain fatty acyl-CoA + AMP + diphosphate [RHEA:15421]
  Function: Catalyzes the activation of long-chain fatty acids as acyl-coenzyme A (acyl-CoA), which are then transferred to the multifunctional polyketide synthase (PKS) type III for further chain extension.
  Evidence for the pathway: by similarity
Member: Medium/long-chain-fatty-acid--CoA ligase FadD17, gene fadD17 (BQ2027_MB3536), UniProt Q7TWC5, EC 6.2.1.2, 6.2.1.3
  a medium-chain fatty acid + ATP + CoA => a medium-chain fatty acyl-CoA + AMP + diphosphate [RHEA:48340]
  a long-chain fatty acid + ATP + CoA => a long-chain fatty acyl-CoA + AMP + diphosphate [RHEA:15421]
  Function: Catalyzes the activation of medium/long-chain fatty acids as acyl-coenzyme A (acyl-CoA), which are then transferred to the multifunctional polyketide synthase (PKS) type III for further chain extension.
  Evidence for the pathway: by similarity
Member: Medium/long-chain-fatty-acid--CoA/3-oxocholest-4-en-26-oate--CoA ligase, gene fadD19 (BQ2027_MB3544C), UniProt Q7TWB7, EC 6.2.1.2, 6.2.1.3, 6.2.1.42
  a medium-chain fatty acid + ATP + CoA = a medium-chain fatty acyl-CoA + AMP + diphosphate [RHEA:48340]
  a long-chain fatty acid + ATP + CoA = a long-chain fatty acyl-CoA + AMP + diphosphate [RHEA:15421]
  (25S)-3-oxocholest-4-en-26-oate + ATP + CoA = (25S)-3-oxocholest-4-en-26-oyl-CoA + AMP + diphosphate [RHEA:29291]
  Function: Catalyzes the activation of medium/long-chain fatty acids as acyl-coenzyme A (acyl-CoA), which are then transferred to the multifunctional polyketide synthase (PKS) type III for further chain extension. Also involved in the degradation of cholesterol via the degradation of the side chains of C-24 branched-chain sterols. Catalyzes the ATP-dependent CoA thioesterification of the sterol 3-oxocholest-4-en-26-oate to yield 3-oxocholest-4-en-26-oyl-CoA.
  Evidence for the pathway: by similarity
Member: p-hydroxybenzoic acid--AMP ligase FadD22, gene fadD22 (BQ2027_MB2972C), UniProt Q7TXK7, EC 6.2.1.50
  holo-[4-hydroxyphenylalkanoate synthase] + 4-hydroxybenzoate + ATP = 4-hydroxyphenyl-[4-hydroxyphenylalkanoate synthase] + AMP + diphosphate [RHEA:54696] PMID:25561717
  Function: Catalyzes the adenylation of p-hydroxybenzoic acid (pHBA) to form p-hydroxybenzoic acid-AMP (pHBA-AMP), which is converted directly to p-hydroxybenzoyl-S-FadD22 (pHBA-S-FAdD22) thioester intermediate in a CoA-independent manner by attack of the phosphopantetheine thiol of FadD22. This intermediate primes the biosynthesis of the phenolphthiocerol (PPOL) by presenting the pHBA starter unit for elongation by Pks15/1. PPOL is an important intermediate in the biosynthesis of phenolic glycolipid (mycosid B).
Member: Long-chain-fatty-acid--AMP ligase FadD23, gene fadD23 (BQ2027_MB3856), UniProt Q7TVK7, EC 6.2.1.57
  holo-[(hydroxy)phthioceranic acid synthase] + hexadecanoate + ATP = hexadecanoyl-[(hydroxy)phthioceranic acid synthase] + AMP + diphosphate [RHEA:59164]
  holo-[(hydroxy)phthioceranic acid synthase] + octadecanoate + ATP = octadecanoyl-[(hydroxy)phthioceranic acid synthase] + AMP + diphosphate [RHEA:59168]
  Location: Membrane; Multi-pass membrane protein
  Evidence for the pathway: by similarity
Member: Long-chain-fatty-acid--AMP ligase FadD26, gene fadD26 (BQ2027_MB2955), UniProt Q7TXM1, EC 6.2.1.59
  holo-[(phenol)carboxyphthiodiolenone synthase] + a long-chain fatty acid + ATP = a long-chain fatty acyl-[(phenol)carboxyphthiodiolenone synthase] + AMP + diphosphate [RHEA:64660]
  eicosanoate + holo-[(phenol)carboxyphthiodiolenone synthase] + ATP = icosanoyl-[(phenol)carboxyphthiodiolenone synthase] + AMP + diphosphate [RHEA:59156]
  holo-[(phenol)carboxyphthiodiolenone synthase] + docosanoate + ATP = docosanoyl-[(phenol)carboxyphthiodiolenone synthase] + AMP + diphosphate [RHEA:59160]
  Evidence for the pathway: experimental (PMID:20553505)
Member: Long-chain-fatty-acid--AMP ligase FadD28, gene fadD28 (BQ2027_MB2966), UniProt Q02278, EC 6.2.1.49
  holo-[mycocerosate synthase] + a long-chain fatty acid + ATP => a long-chain fatty acyl-[mycocerosate synthase] + AMP + diphosphate [RHEA:10696]
  a long-chain fatty acid + ATP + H(+) => a long-chain fatty acyl-AMP + diphosphate [RHEA:52336]
  holo-[mycocerosate synthase] + a long-chain fatty acyl-AMP => a long-chain fatty acyl-[mycocerosate synthase] + AMP + H(+) [RHEA:52340]
  Evidence for the pathway: experimental (PMID:9525903)
Member: 4-hydroxyphenylalkanoate adenylyltransferase, gene fadD29 (BQ2027_MB2974C), UniProt Q7TXK5, EC 6.2.1.51
  17-(4-hydroxyphenyl)heptadecanoate + holo-[(phenol)carboxyphthiodiolenone synthase] + ATP = 17-(4-hydroxyphenyl)heptadecanoyl-[(phenol)carboxyphthiodiolenone synthase] + AMP + diphosphate [RHEA:55720]
  19-(4-hydroxyphenyl)nonadecanoate + holo-[(phenol)carboxyphthiodiolenone synthase] + ATP = 19-(4-hydroxyphenyl)nonadecanoyl-[(phenol)carboxyphthiodiolenone synthase] + AMP + diphosphate [RHEA:55728]
  Evidence for the pathway: by similarity
Member: Probable long-chain-fatty-acid--AMP ligase FadD30, gene fadD30 (BQ2027_MB0411), UniProt Q7U226, EC 6.2.1.-
  Function: Catalyzes the activation of long-chain fatty acids as acyl-adenylates (acyl-AMP), which are then transferred to a multifunctional polyketide synthase (PKS) for further chain extension.
  Evidence for the pathway: by similarity
Member: Polyketide synthase-like Pks10, gene pks10 (BQ2027_MB1688), UniProt Q7VEV2, EC 2.3.1.-
  Function: Could catalyze the elongation of hydroxybenzoyl-CoA as well as elongation of the aliphatic precursor involved in the synthesis of phthiocerol dimycocerosate (DIM).
Member: Methyl-branched alkylpyrone synthesis polyketide synthase-like Pks11, gene pks11 (BQ2027_MB1693), UniProt Q7VEU7, EC 2.3.1.-
  Function: Involved in the biosynthesis of methyl-branched alkylpyrones. Pks11 catalyzes the extension of medium- and long-chain aliphatic acyl-CoA substrates by using malonyl-CoA and methylmalonyl-CoA as extender molecules to synthesize polyketide products. Palmitoyl-CoA or a similar long chain fatty acid derivative is the likely substrate in vivo.
  Evidence for the pathway: by similarity
Member: Phenolphthiocerol synthesis polyketide synthase type I Pks15/1, gene pks15/1 (BQ2027_MB2971C), UniProt Q7TXK8, EC 2.3.1.41
  a fatty acyl-[ACP] + malonyl-[ACP] + H(+) = a 3-oxoacyl-[ACP] + holo-[ACP] + CO2 [RHEA:22836]
  Cofactors: pantetheine 4'-phosphate
Member: Alpha-pyrone synthesis polyketide synthase-like Pks18, gene pks18 (BQ2027_MB1406), UniProt Q7U064, EC 2.3.1.-
  Function: Involved in the biosynthesis of tri- and tetraketide alpha-pyrones. Pks18 catalyzes the extension of medium- and long-chain aliphatic acyl-CoA substrates by using malonyl-CoA as an extender molecule to synthesize polyketide products.
  Evidence for the pathway: by similarity
Member: Phthioceranic/hydroxyphthioceranic acid synthase, gene pks2 (BQ2027_MB3855C), UniProt Q7TVK8, EC 2.3.1.287
  hexadecanoyl-[(hydroxy)phthioceranic acid synthase] + 7 (S)-methylmalonyl-CoA + 14 NADPH + 21 H(+) = C37-phthioceranyl-[(hydroxy)phthioceranic acid synthase] + 7 CO2 + 14 NADP(+) + 7 CoA + 7 H2O [RHEA:58908]
  hexadecanoyl-[(hydroxy)phthioceranic acid synthase] + 8 (S)-methylmalonyl-CoA + 16 NADPH + 24 H(+) = C40-phthioceranyl-[(hydroxy)phthioceranic acid synthase] + 8 CO2 + 16 NADP(+) + 8 CoA + 8 H2O [RHEA:58904]
  Cofactors: pantetheine 4'-phosphate
  Evidence for the pathway: by similarity
Member: Phenolphthiocerol/phthiocerol polyketide synthase subunit A, gene ppsA (BQ2027_MB2956), UniProt Q7TXM0, EC 2.3.1.292
  icosanoyl-[(phenol)carboxyphthiodiolenone synthase] + 2 (S)-methylmalonyl-CoA + 3 malonyl-CoA + 5 NADPH + 10 H(+) = C32-carboxyphthiodiolenone-[(phenol)carboxyphthiodiolenone synthase] + 5 CO2 + 5 NADP(+) + 5 CoA + 2 H2O [RHEA:57748]
  docosanoyl-[(phenol)carboxyphthiodiolenone synthase] + 2 (S)-methylmalonyl-CoA + 3 malonyl-CoA + 5 NADPH + 10 H(+) = C34-carboxyphthiodiolenone-[(phenol)carboxyphthiodiolenone synthase] + 5 CO2 + 5 NADP(+) + 5 CoA + 2 H2O [RHEA:57752]
  17-(4-hydroxyphenyl)heptadecanoyl-[(phenol)carboxyphthiodiolenone synthase] + 2 (S)-methylmalonyl-CoA + 3 malonyl-CoA + 5 NADPH + 10 H(+) = C35-(phenol)carboxyphthiodiolenone-[(phenol)carboxyphthiodiolenone synthase] + 5 CO2 + 5 NADP(+) + 5 CoA + 2 H2O [RHEA:57756]
  19-(4-hydroxyphenyl)nonadecanoyl-[(phenol)carboxyphthiodiolenone synthase] + 2 (S)-methylmalonyl-CoA + 3 malonyl-CoA + 5 NADPH + 10 H(+) = C37-(phenol)carboxyphthiodiolenone-[(phenol)carboxyphthiodiolenone synthase] + 5 CO2 + 5 NADP(+) + 5 CoA + 2 H2O [RHEA:57760]
  Cofactors: NADP(+), pantetheine 4'-phosphate
  Function: Part of the PpsABCDE complex involved in the biosynthesis of the lipid core common to phthiocerols and phenolphthiocerols by successive additions of malonyl-CoA or methylmalonyl-CoA extender units (PubMed:9201977). PpsA can accept as substrate the activated forms of either icosanoyl (C20), docosanoyl (C22) or lignoceroyl (C24) groups from FadD26, or a (4-hydroxyphenyl)-C17 or (4-hydroxyphenyl)-C19 fatty acyl from FadD29 (By similarity). PpsA initiates the biosynthesis and extends its substrate using a malonyl-CoA extender unit. The PpsB and PpsC proteins add the second and third malonyl-CoA extender units. PpsD adds an (R)-methylmalonyl unit and PpsE adds a second (R)-methylmalonyl unit. The incorporation of the methylmalonyl units results in formation of two branched methyl groups in the elongated product (By similarity).
  Evidence for the pathway: experimental (PMID:9201977)
Member: Phenolphthiocerol/phthiocerol polyketide synthase subunit B, gene ppsB (BQ2027_MB2957), UniProt Q7TXL9, EC 2.3.1.292
  icosanoyl-[(phenol)carboxyphthiodiolenone synthase] + 2 (S)-methylmalonyl-CoA + 3 malonyl-CoA + 5 NADPH + 10 H(+) = C32-carboxyphthiodiolenone-[(phenol)carboxyphthiodiolenone synthase] + 5 CO2 + 5 NADP(+) + 5 CoA + 2 H2O [RHEA:57748]
  docosanoyl-[(phenol)carboxyphthiodiolenone synthase] + 2 (S)-methylmalonyl-CoA + 3 malonyl-CoA + 5 NADPH + 10 H(+) = C34-carboxyphthiodiolenone-[(phenol)carboxyphthiodiolenone synthase] + 5 CO2 + 5 NADP(+) + 5 CoA + 2 H2O [RHEA:57752]
  17-(4-hydroxyphenyl)heptadecanoyl-[(phenol)carboxyphthiodiolenone synthase] + 2 (S)-methylmalonyl-CoA + 3 malonyl-CoA + 5 NADPH + 10 H(+) = C35-(phenol)carboxyphthiodiolenone-[(phenol)carboxyphthiodiolenone synthase] + 5 CO2 + 5 NADP(+) + 5 CoA + 2 H2O [RHEA:57756]
  19-(4-hydroxyphenyl)nonadecanoyl-[(phenol)carboxyphthiodiolenone synthase] + 2 (S)-methylmalonyl-CoA + 3 malonyl-CoA + 5 NADPH + 10 H(+) = C37-(phenol)carboxyphthiodiolenone-[(phenol)carboxyphthiodiolenone synthase] + 5 CO2 + 5 NADP(+) + 5 CoA + 2 H2O [RHEA:57760]
  Cofactors: NADP(+), pantetheine 4'-phosphate
  Evidence for the pathway: experimental (PMID:9201977)
Member: Phenolphthiocerol/phthiocerol polyketide synthase subunit C, gene ppsC (BQ2027_MB2958), UniProt Q7TXL8, EC 2.3.1.292
  icosanoyl-[(phenol)carboxyphthiodiolenone synthase] + 2 (S)-methylmalonyl-CoA + 3 malonyl-CoA + 5 NADPH + 10 H(+) = C32-carboxyphthiodiolenone-[(phenol)carboxyphthiodiolenone synthase] + 5 CO2 + 5 NADP(+) + 5 CoA + 2 H2O [RHEA:57748]
  docosanoyl-[(phenol)carboxyphthiodiolenone synthase] + 2 (S)-methylmalonyl-CoA + 3 malonyl-CoA + 5 NADPH + 10 H(+) = C34-carboxyphthiodiolenone-[(phenol)carboxyphthiodiolenone synthase] + 5 CO2 + 5 NADP(+) + 5 CoA + 2 H2O [RHEA:57752]
  17-(4-hydroxyphenyl)heptadecanoyl-[(phenol)carboxyphthiodiolenone synthase] + 2 (S)-methylmalonyl-CoA + 3 malonyl-CoA + 5 NADPH + 10 H(+) = C35-(phenol)carboxyphthiodiolenone-[(phenol)carboxyphthiodiolenone synthase] + 5 CO2 + 5 NADP(+) + 5 CoA + 2 H2O [RHEA:57756]
  19-(4-hydroxyphenyl)nonadecanoyl-[(phenol)carboxyphthiodiolenone synthase] + 2 (S)-methylmalonyl-CoA + 3 malonyl-CoA + 5 NADPH + 10 H(+) = C37-(phenol)carboxyphthiodiolenone-[(phenol)carboxyphthiodiolenone synthase] + 5 CO2 + 5 NADP(+) + 5 CoA + 2 H2O [RHEA:57760]
  Cofactors: NADP(+), pantetheine 4'-phosphate
  Function: Part of the PpsABCDE complex involved in the biosynthesis of the lipid core common to phthiocerols and phenolphthiocerols by successive additions of malonyl-CoA or methylmalonyl-CoA extender units (PubMed:9201977). PpsA can accept as substrate the activated forms of either icosanoyl (C20), docosanoyl (C22) or lignoceroyl (C24) groups from FadD26, or a (4-hydroxyphenyl)-C17 or (4-hydroxyphenyl)-C19 fatty acyl from FadD29 (By similarity). PpsA initiates the biosynthesis and extends its substrate using a malonyl-CoA extender unit. The PpsB and PpsC proteins add the second and third malonyl-CoA extender units. PpsD adds an (R)-methylmalonyl unit and PpsE adds a second (R)-methylmalonyl unit. The incorporation of the methylmalonyl units results in formation of two branched methyl groups in the elongated product (By similarity).
  Evidence for the pathway: experimental (PMID:9201977)
Member: Phenolphthiocerol/phthiocerol polyketide synthase subunit C, gene ppsD (BQ2027_MB2959), UniProt Q7TXL7, EC 2.3.1.292
  icosanoyl-[(phenol)carboxyphthiodiolenone synthase] + 2 (S)-methylmalonyl-CoA + 3 malonyl-CoA + 5 NADPH + 10 H(+) = C32-carboxyphthiodiolenone-[(phenol)carboxyphthiodiolenone synthase] + 5 CO2 + 5 NADP(+) + 5 CoA + 2 H2O [RHEA:57748]
  docosanoyl-[(phenol)carboxyphthiodiolenone synthase] + 2 (S)-methylmalonyl-CoA + 3 malonyl-CoA + 5 NADPH + 10 H(+) = C34-carboxyphthiodiolenone-[(phenol)carboxyphthiodiolenone synthase] + 5 CO2 + 5 NADP(+) + 5 CoA + 2 H2O [RHEA:57752]
  17-(4-hydroxyphenyl)heptadecanoyl-[(phenol)carboxyphthiodiolenone synthase] + 2 (S)-methylmalonyl-CoA + 3 malonyl-CoA + 5 NADPH + 10 H(+) = C35-(phenol)carboxyphthiodiolenone-[(phenol)carboxyphthiodiolenone synthase] + 5 CO2 + 5 NADP(+) + 5 CoA + 2 H2O [RHEA:57756]
  19-(4-hydroxyphenyl)nonadecanoyl-[(phenol)carboxyphthiodiolenone synthase] + 2 (S)-methylmalonyl-CoA + 3 malonyl-CoA + 5 NADPH + 10 H(+) = C37-(phenol)carboxyphthiodiolenone-[(phenol)carboxyphthiodiolenone synthase] + 5 CO2 + 5 NADP(+) + 5 CoA + 2 H2O [RHEA:57760]
  Cofactors: NADP(+), pantetheine 4'-phosphate
  Evidence for the pathway: experimental (PMID:9201977)
Member: Phenolphthiocerol/phthiocerol polyketide synthase subunit E, gene ppsE (BQ2027_MB2960), UniProt Q7TXL6, EC 2.3.1.292
  icosanoyl-[(phenol)carboxyphthiodiolenone synthase] + 2 (S)-methylmalonyl-CoA + 3 malonyl-CoA + 5 NADPH + 10 H(+) = C32-carboxyphthiodiolenone-[(phenol)carboxyphthiodiolenone synthase] + 5 CO2 + 5 NADP(+) + 5 CoA + 2 H2O [RHEA:57748]
  docosanoyl-[(phenol)carboxyphthiodiolenone synthase] + 2 (S)-methylmalonyl-CoA + 3 malonyl-CoA + 5 NADPH + 10 H(+) = C34-carboxyphthiodiolenone-[(phenol)carboxyphthiodiolenone synthase] + 5 CO2 + 5 NADP(+) + 5 CoA + 2 H2O [RHEA:57752]
  17-(4-hydroxyphenyl)heptadecanoyl-[(phenol)carboxyphthiodiolenone synthase] + 2 (S)-methylmalonyl-CoA + 3 malonyl-CoA + 5 NADPH + 10 H(+) = C35-(phenol)carboxyphthiodiolenone-[(phenol)carboxyphthiodiolenone synthase] + 5 CO2 + 5 NADP(+) + 5 CoA + 2 H2O [RHEA:57756]
  19-(4-hydroxyphenyl)nonadecanoyl-[(phenol)carboxyphthiodiolenone synthase] + 2 (S)-methylmalonyl-CoA + 3 malonyl-CoA + 5 NADPH + 10 H(+) = C37-(phenol)carboxyphthiodiolenone-[(phenol)carboxyphthiodiolenone synthase] + 5 CO2 + 5 NADP(+) + 5 CoA + 2 H2O [RHEA:57760]
  Cofactors: NADP(+), pantetheine 4'-phosphate
  Evidence for the pathway: experimental (PMID:19197369, PMID:9201977)
